MNXR105478: Glycoside-Pentoside-Hexuronide (GPH):Cation Symporter

Reaction: 2 Na(+) (MNXM27) [side 1] + chenodeoxycholate (MNXM727182) [side 1] = 2 Na(+) (MNXM27) [side 2] + chenodeoxycholate (MNXM727182) [side 2]
Mass and charge balanced. Transport between compartments.
EC numbers: 2.A.28.1.1

The same reaction in each source database:
- BiGG r1495 (Glycoside-Pentoside-Hexuronide (GPH):Cation Symporter): 2 Sodium [cytosol] + Chenodeoxycholate [cytosol] = 2 Sodium [extracellular] + Chenodeoxycholate [extracellular]
- VMH r1495: 2 Sodium [extracellular] + chenodeoxycholate [extracellular] => 2 Sodium [cytosol] + chenodeoxycholate [cytosol]
